Tldc2 (MGI:MGI:2686178)
GO-CAM causal activity model. Organism: Mus musculus.

Annotated activities:
- Tldc2 has no recorded molecular function [GO_REF:0000015]
- Tldc2 acts causally upstream of or within negative regulation of cellular response to oxidative stress [PMID 26668325]